Organism: Pseudomonas aeruginosa PAO1
Location: Cytoplasmic
Specific function: catalytic activity, ATP binding, metal ion binding

Protein: hypothetical protein (PA1345)